PSRC1: innate immunity interactions
Curated in InnateDB. Organism: Homo sapiens.

- APP physically associates with PSRC1 (physical association). protein array, PMID 21832049